Organism: Homo sapiens
Source: UniProt family, family

Members (2):
- RGS7BP, RGS9BP

Category: RGS7BP/RGS9BP